Pathway figure: Autophagy: A Lysosome-Dependent Process with Implications in Cellular Redox Homeostasis and Human Disease
Paper: Autophagy: A Lysosome-Dependent Process with Implications in Cellular Redox Homeostasis and Human Disease. Stefan W. Ryter, et al. Antioxid Redox Signal. 2019 Jan 1;30(1):138-159. PMC6251060, F1
Automatic matches of the figure's words to Homo sapiens gene names (unchecked): UVRAG, ULK1, ATG13, DEPTOR, ATG101, AMBRA1, BCL2, ATG12, ATG10, ATG5, ATG7, ATG4B, ATG3, STX17

Caption: Molecular regulation of autophagy. The autophagy pathway progresses through a series of sequential steps: (A) Initiation (formation of the isolation membrane) (upper panel). Growth factors or nutrient signals stimulate mTORC1, whereas starvation, ROS, or hyperoxia inhibit mTORC1 activity. mTORC1 inhibition leads to activation of ULK1. ULK1 resides in a macromolecular complex containing various regulatory proteins: FIP200, ATG13, and ATG101. Formation of the isolation membrane requires the Beclin 1 macromolecular complex, which includes VPS34/PIK3C3, p150/Vps15, and ATG14L. ULK1 positively regulates autophagy by activating Beclin1 via phosphorylation of Beclin1 or ATG14L. UVRAG can exchange for ATG14L. AMBRA-1 positively whereas BCL2 negatively regulates the Beclin1 complex. Bif-1 acts as a positive whereas Rubicon acts as a negative regulator of Beclin1–UVRAG complex. VPS34 activity generates PI3P, which promotes the formation of the isolation membrane. ATG9 also facilitates lipid recruitment to the nascent autophagosome membrane. (B) Elongation and maturation of the phagophore to form autophagosomes (lower panel). PI3P recruits regulatory proteins, including DFCP1 and WIPI, to the phagophore. The elongation of the phagophore involves two ubiquitin-like conjugation systems: (i) ATG5–ATG12 conjugation system. ATG12 is conjugated to ATG5 by ATG7 (E1 ubiquitin activating enzyme-like) and Atg10 (E2 ubiquitin-conjugase-like) enzymes. ATG5–ATG12 complex associates with Atg16L1 with the assistance of VAMP7. (ii) LC3/ATG8 conjugation system, ATG4B endopeptidase cleaves pro-LC3 to generate LC3B-I. Conjugation of PE with LC3-I is catalyzed by Atg7 (E1-like) and Atg3 (E2-like) activities. Both conjugation systems are involved in autophagosome formation. Rab7 in its GTP bound form also regulates the maturation of autophagosome. The HOPS-tethering complex that includes VPS33A and VPS16 promotes autophagosome–lysosome fusion through interaction with the autophagosomal Qa-SNARE, syntaxin-17 (STX-17). STX-17 is localized on the outer membrane of the mature autophagosome, interacts with ATG14L and SNAP29. The SNARE complex involved in autophagosome–lysosome fusion is composed of STX-17, SNAP29, and VAMP8. LAMP-2A helps in recruitment of STX-17. The fusion results in cargo degradation by lysosomal acid hydrolases and recycling of nutrients through lysosomal efflux permeases. AMBRA-1, autophagy/Beclin 1 regulator; ATG, autophagy-related; Bif-1, Bax-interacting factor-1; DFCP1, double FYVE-containing protein-1; ER, endoplasmic reticulum; FIP200, focal adhesion kinase family interacting protein of 200 kDa; HOPS, homotypic fusion and protein sorting; LAMP-2A, lysosome-associated membrane protein-2A; LC3B, microtubule-associated protein-1 light chain 3B; mTOR, mechanistic/mammalian target of rapamycin; mTORC1, mTOR complex 1; PE, phosphatidylethanolamine; PI3P, phosphatidylinositol-3-phosphate; PIK3C3, phosphatidylinositol 3-kinase Class III; ROS, reactive oxygen species; Rubicon, run-domain Beclin-1 interacting and cysteine-rich containing protein; SNARE, soluble N-ethylmaleimide-sensitive factor attachment receptor; STX-17, syntaxin-17; ULK1, unc-51-like autophagy activating kinase-1; UVRAG, ultraviolet radiation resistance-associated gene protein; VPS, vacuolar protein sorting; WIPI, WD-repeat protein interacting with phosphoinositides. To see this illustration in color, the reader is referred to the web version of this article at www.liebertpub.com/ars
